PPIL1
Organism: Homo sapiens
Identifier: Q9Y3C6
Protein name: Peptidyl-prolyl cis-trans isomerase-like 1

Regulation collected from pathway and interaction resources:
1. Binding partners, no direction known: CPSF6 [HINT, IntAct; PMID 35271311, 25416956]; SNW1 [HINT, HPRD, HuRI, IntAct; PMID 16595688, 20368803, 28076346, 28502770, 29301961, 29361316, 30705154, 30728453, 33007253, 33961781, 35705093, 36867703, 37165190, 25416956, 32296183]; WDR83 [HINT, IntAct, Lit-BM-17; PMID 33961781, 22365833]

Intercellular roles and location: intracellular